Increased, extracellular serotonin leads to Increased, stimulation of brain serotonin 5-HT1a, 5-HT2c receptors
Key event relationship 3475, AOP-Wiki
Upstream event: Increased, extracellular serotonin
Downstream event: Increased, stimulation of brain serotonin 5-HT1a, 5-HT2c receptors

Taxa (evidence): fish (high)
Life stages: All life stages (moderate)
Sex: Unspecific (high)

Part of:
- Inhibition, 5-hydroxytryptamine transporter (5-HTT; SERT) leads to Inhibition, Feeding (AOP 568)

Description:
Serotonin (5-HT) is a neurotransmitter with multiple classes of cellular receptors that regulates a variety of organism functions (for review see Barnes et al. 2021). Increased extracellular serotonin leads to increased stimulation of brain 5-HT1a, 5-HT2c receptors.

Evidence collection:
This Key Event Relationship was developed as part of an Environmental Protection Agency effort to represent putative AOPs from peer-reviewed literature which were heretofore unrepresented in the AOP-Wiki. McDonald (2017) focused on using an Adverse Outcome Pathway framework to examine inhibition of 5-hydroxytryptamine transporters in fish by selective serotonin reuptake inhibitor (SSRI) toxicants, to review known roles of serotonin receptors to explore mechanisms of action, and to determine toxicity endpoints. McDonald (2017) used the Read-Across Hypothesis, which postulates that pharmaceuticals will cause comparable effects in different taxa if the pathways and targets are evolutionarily and functionally conserved (Rand-Weaver et al. 2013), to link effects of serotonin pathways in fish and mammals.
Cited empirical studies are focused on increased extracellular serotonin levels and resulting increased stimulation of brain 5-HT1a, 5-HT2c receptors in fish, in support of development of AOP 568 for McDonald (2017) content.
Authors of KER 3475 did a further evaluation of published peer-reviewed literature to provide additional evidence in support of the key event relationship.

Biological plausibility:
Stimulation of brain 5-HT1a, 5-HT2c receptors by serotonin (5-HT) is often measured indirectly by use of antagonist compounds to block activation of receptors (methysergide for 5-HT1/5-HT2 in Ortega et al. 2013, 8-OH-DPAT for 5-HT1a in Perez-Maceira et al. 2014 and Perez-Maceria et al. 2016; MK212 for 5-HT2c in Perez-Maceira et al. 2014 and Perez-Maceria et al. 2016; WAY 161503 for 5-HT2c in Perez-Maceria et al. 2016). Often the relationship between increased levels of serotonin and increased simulation of serotonin receptors is assumed and focus placed on downstream effects of activation of serotonin pathways and/or behavior effects, with more extensive study in laboratory mammals than fish (see Ramsteijn et al. 2020 for review of mammal studies). Empirical mammal studies show additional support for the mechanism of stimulation of brain 5-HT1a, 5-HT2c receptors by serotonin because of the evolutionarily and functionally conserved pathways modulated by the neurotransmitter serotonin.

Taxonomic applicability:
Life Stage: Applies to all life stages with developed brain and central nervous systems.
Sex: Applies to both males and females.
Taxonomic: Studied in fish, with similarities expected in laboratory mammals and humans due to evolutionary and functional conservation of serotonin-induced pathways.

References:
Barnes, N.M., Ahern, G.P., Becamel, C., Bockaert, J., Camilleri, M., Chaumont-Dubel, S., Claeysen, S., Cunningham, K.A., Fone, K.C., Gershon, M., Di Giovanni, G., Goodfellow, N.M., Halberstadt, A.L., Hartley, R.M., Hassaine, G., Herrick-Davis, K., Hovius, R., Lacivita, E., Lambe, E..K, Leopoldo, M., Levy, F.O., Lummis, S.C.R, Marin, P., Maroteaux, L., McCreary, A.C., Nelson, D.L., Neumaier, J.F., Newman-Tancredi, A., Nury, H., Roberts, A., Roth, B.L., Roumier, A., Sanger, G.J., Teitler, M., Sharp, T., Villalon, C.M., Vogel, H., Watts, S.W., and Hoyer, D. 2021. International Union of Basic and Clinical Pharmacology. CX. Classification of Receptors for 5-hydroxytryptamine; Pharmacology and Function. Pharmacological Reviews 73(1): 310-520.
McDonald, M.D. 2017. An AOP analysis of selective serotonin reuptake inhibitors (SSRIs) for fish. Comparative Biochemistry and Physiology, Part C-Toxicology and Pharmacology 197: 19–31.
Ortega, V.A., Lovejoy, D.A., and Bernier, N.J. 2013. Appetite-suppressing effects and interactions of centrally administered corticotropin-releasing factor, urotensin I and serotonin in rainbow trout (Oncorhynchus mykiss). Frontiers in Neuroscience 7: 196.
Perez-Maceira, J.J., Mancebo, M.J., and Aldegunde, M. 2014. The involvement of 5-HT-like receptors in the regulation of food intake in rainbow trout (Oncorhynchus mykiss). Comparative Biochemistry and Physiology, Part C-Toxicology and Pharmacology 161: 1–6.
Perez-Maceira, J.J., Otero-Rodino, C., Mancebo, M.J., Soengas, J.L., and Aldegunde, M. 2016. Food intake inhibition in rainbow trout induced by activation of serotonin 5‑HT2C receptors is associated with increases in POMC, CART and CRF mRNA abundance in hypothalamus. Comparative Biochemistry and Physiology, Part B-Biochemical Systems and Environmental Physiology 186(3): 313-321.
Ramsteijn A.S., Van de Wijer, L., Rando, J., van Luijk, J., Homberg, J.R., and Olivier, J.D.A. 2020. Perinatal selective serotonin reuptake inhibitor exposure and behavioral outcomes: A systematic review and meta-analyses of animal studies. Neuroscience and Biobehavior Reviews 114: 53–69.
NOTE: Italics indicate edits from John Frisch January 2025.